Steroid hormone biosynthesis in Leucopleurus acutus (Atlantic white-sided dolphin) (Lagenorhynchus acutus)

Class: Steroid hormone biosynthesis

Member: Aromatase, gene CYP19A1, UniProt Q69FB6, EC 1.14.14.14
  testosterone + 3 reduced [NADPH--hemoprotein reductase] + 3 O2 => 17beta-estradiol + formate + 3 oxidized [NADPH--hemoprotein reductase] + 4 H2O + 4 H(+) [RHEA:38191]
  androst-4-ene-3,17-dione + 3 reduced [NADPH--hemoprotein reductase] + 3 O2 => estrone + formate + 3 oxidized [NADPH--hemoprotein reductase] + 4 H2O + 4 H(+) [RHEA:38195]
  androst-4-ene-3,17-dione + reduced [NADPH--hemoprotein reductase] + O2 => 19-hydroxyandrost-4-ene-3,17-dione + oxidized [NADPH--hemoprotein reductase] + H2O + H(+) [RHEA:38199]
  19-hydroxyandrost-4-ene-3,17-dione + reduced [NADPH--hemoprotein reductase] + O2 => 19-oxo-androst-4-ene-3,17-dione + oxidized [NADPH--hemoprotein reductase] + 2 H2O + H(+) [RHEA:38203]
  19-oxo-androst-4-ene-3,17-dione + reduced [NADPH--hemoprotein reductase] + O2 => estrone + formate + oxidized [NADPH--hemoprotein reductase] + H2O + 2 H(+) [RHEA:38207]
  estrone + reduced [NADPH--hemoprotein reductase] + O2 => 2-hydroxyestrone + oxidized [NADPH--hemoprotein reductase] + H2O + H(+) [RHEA:47208]
  17beta-hydroxy-5alpha-androstan-3-one + reduced [NADPH--hemoprotein reductase] + O2 => 17beta,19-dihydroxy-3-oxo-5alpha-androstanone + oxidized [NADPH--hemoprotein reductase] + H2O + H(+) [RHEA:53200]
  17beta,19-dihydroxy-3-oxo-5alpha-androstanone + reduced [NADPH--hemoprotein reductase] + O2 => 17beta-hydroxy-3,19-dioxo-5alpha-androstanone + oxidized [NADPH--hemoprotein reductase] + 2 H2O + H(+) [RHEA:53204]
  17beta-hydroxy-3,19-dioxo-5alpha-androstanone + reduced [NADPH--hemoprotein reductase] + O2 => 17beta-hydroxy-3-oxo-19-nor-5alpha-androst-1-ene + formate + oxidized [NADPH--hemoprotein reductase] + H2O + 2 H(+) [RHEA:53276]
  Cofactors: heme
  Location: Endoplasmic reticulum membrane; Multi-pass membrane protein. Microsome membrane; Multi-pass membrane protein
  Function: A cytochrome P450 monooxygenase that catalyzes the conversion of C19 androgens, androst-4-ene-3,17-dione (androstenedione) and testosterone to the C18 estrogens, estrone and estradiol, respectively. Catalyzes three successive oxidations of C19 androgens: two conventional oxidations at C19 yielding 19-hydroxy and 19-oxo/19-aldehyde derivatives, followed by a third oxidative aromatization step that involves C1-beta hydrogen abstraction combined with cleavage of the C10-C19 bond to yield a phenolic A ring and formic acid. Alternatively, the third oxidative reaction yields a 19-norsteroid and formic acid. Converts dihydrotestosterone to delta1,10-dehydro 19-nordihydrotestosterone and may play a role in homeostasis of this potent androgen. Also displays 2-hydroxylase activity toward estrone. Mechanistically, uses molecular oxygen inserting one oxygen atom into a substrate, and reducing the second into a water molecule, with two electrons provided by NADPH via cytochrome P450 reductase (CPR; NADPH-ferrihemoprotein reductase).
  Evidence for the pathway: by similarity
